Relations of Homo sapiens IL18BP in Comparative Toxicogenomics Database, through Pathway Commons

IL18BP is affected by 2-methylcholine [PMID 21179406]; N(alpha)-methyl-L-tryptophan [PMID 31054353]; Resveratrol [PMID 23557933]; aflatoxin B1 [PMID 27153756]; benzo[a]pyrene [PMID 27901495]; cisplatin [PMID 27392435]; clothianidin [PMID 29044138]; doxorubicin [PMID 29803840]; gold molecular entity [PMID 34973136]; leflunomide [PMID 28988120]; lipopolysaccharide [PMID 26582142, 27339419, 31059760]; nickel atom [PMID 25583101]; paracetamol [PMID 31059760]; valproic acid [PMID 29154799].